Pathway figure: Expression of Lactate Dehydrogenase in Aspergillus niger for L-Lactic Acid Production
Paper: Expression of Lactate Dehydrogenase in Aspergillus niger for L-Lactic Acid Production. Khyati K. Dave, et al. PLoS One. 2015;10(12):e0145459. PMC4684279, Fig 1

Caption: All enzymes catalyzing the reactions with pyruvate (as substrate or product) are depicted and the pathway shown with dotted arrow is from A. nidulans. ALT- alanine transaminase, LDH- lactate dehydrogenase [], MAE- malic enzyme [], PDC- pyruvate decarboxylase, PDH- pyruvate dehydrogenase complex, PKI- pyruvate kinase [] and PYC- pyruvate carboxylase []. Respective K m values for the enzymes are given in brackets. These are either taken from Aspergillus literature or for the corresponding yeast enzymes from BRENDA (www.brenda-enzymes.org).
